Regulon: FruR regulon
Organism: Staphylococcus epidermidis ATCC 12228
Source: RegPrecise 3
Regulator type: Transcription factor
Regulation mode: repressor
Size: 3 genes in 1 operons
Method: comparative genomics reconstruction; positions are relative to the first gene's start codon
Biological process: Fructose utilization
Effector: Fructose-6-phosphate
Regulator family: DeoR
Regulator locus tag: SE0470
Regulog: FruR - Staphylococcaceae

Regulated operons:
- fruR-fruB-fruA. Sites: TGATTGTTTTTGATTGAAAA at -88 (score 6.4); TGGAAGATTTTGATTGAAAT at -68 (score 5.5). Genes: fruR (SE0470): Transcriptional repressor of the fructose operon, DeoR family; fruB (SE0471): 1-phosphofructokinase (EC 2.7.1.56); fruA (SE0472): PTS system, fructose-specific IIA component (EC 2.7.1.69) / PTS system, fructose-specific IIB component (EC 2.7.1.69) / PTS system, fructose-specific IIC component (EC 2.7.1.69).
